Category: NT-C2 domain containing
Organism: Homo sapiens
Source: HGNC, mainclass

Members (4):
- EEIG1, EEIG2, EHBP1, EHBP1L1